EC 2.7.1.33: pantothenate kinase (BRENDA) (part 6 of 6)

Protein in Saccharomyces cerevisiae: studied in [Brown 1959, Olzhausen 2009]; CAB1 (Q04430) [Liu 2017, Chiu 2019]
Natural substrates and products in Saccharomyces cerevisiae: ATP + D-pantothenate -> ADP + D-4'-phosphopantothenate [Brown 1959]; ATP + (R)-pantothenate -> ADP + (R)-4'-phosphopantothenate [Liu 2017, Chiu 2019]
Substrates and products in Saccharomyces cerevisiae: pantothenate + ATP -> 4'-phosphopantothenate + ADP [Olzhausen 2009]
Metals and ions in Saccharomyces cerevisiae: Mg2+ [Brown 1959]; Mg2+ (required) [Liu 2017, Chiu 2019]
Function in Saccharomyces cerevisiae: metabolism (PanK is the rate-limiting enzyme for CoA synthesis in Saccharomyces cerevisiae, acetyl-CoA metabolism and associated naringenin synthesis pathway overview) [Liu 2017]; physiological function (pantothenate, the substrate for PanK and precursor for CoA, is directly related with acetyl-CoA biosynthesis in Saccharomyces cerevisiae. PanK is the rate-limiting step for CoA synthesis and pantothenate supplement helps to increase the CoA/acetyl-CoA level in mammalian and Escherichia coli cells, as well as in Saccharomyces cerevisiae cells) [Liu 2017]; malfunction (altered pantothenate utilization dramatically alters the susceptibility of yeast cells to ergosterol biosynthesis inhibitors. Inhibition of pantothenic acid utilization synergizes with the activity of the ergosterol molecule-targeting antifungal amphotericin B and antagonizes that of the ergosterol pathway-targeting antifungal drug terbinafine. Inhibition of pantothenate utilization results in reduced susceptibility to terbinafine and enhanced susceptibility to amphotericin B. Inhibition of Cab1p activity results in reduced squalene and lanosterol levels) [Chiu 2019]; metabolism (detailed metabolic pathway from pantothenate to ergosterol involving enzyme Cab1, overview) [Chiu 2019]; physiological function (the pantothenate kinase Cab1p catalyzes the first step in the metabolism of pantothenic acid for CoA biosynthesis in budding yeast (Saccharomyces cerevisiae), it significantly regulates the levels of sterol intermediates and the activities of ergosterol biosynthesis-targeting antifungals. This regulation is mediated by changes both in the expression of ergosterol biosynthesis genes and in the levels of sterol intermediates. The CoA metabolism controls ergosterol biosynthesis and susceptibility to antifungals) [Chiu 2019]
Localisation in Saccharomyces cerevisiae: cytosol [Brown 1959, Liu 2017, Chiu 2019]
Variants in Saccharomyces cerevisiae: G351S (temperature-sensitive phenotype) [Olzhausen 2009]; improvement of acetyl-CoA biosynthesis in Saccharomyces cerevisiae via the overexpression of pantothenate kinase and PDH bypass. PanK overexpression or PDH bypass introduction alone only lead to a 2.0fold or 6.74fold increase in naringenin titer, but the combination of both (strain CENFPAA01) results in 24.4fold increase as compared to the control (strain CENF09) in the presence of 0.5 mM substrate p-coumaric acid. The supplement of PanK substrate pantothenate results in another 19% increase in naringenin production [Liu 2017]
Cloning in Saccharomyces cerevisiae: gene CAB1, recombinant overexpression of PanK under a strong constitutive promoter (truncated HXT7 promoter) in Saccharomyces cerevisiae strain CENF09 resulting in strain CENFP01 [Liu 2017]
Purification in Saccharomyces cerevisiae: liver [Brown 1959]; partial [Brown 1959]
Names used in Saccharomyces cerevisiae: pantothenate kinase [Olzhausen 2009]; Cab1 [Liu 2017, Chiu 2019]; PanK [Liu 2017]; Cab1p [Chiu 2019]

Protein in Spinacia oleracea: spinach [Falk 1993]
Natural substrates and products in Spinacia oleracea: ATP + D-pantothenate -> ADP + D-4'-phosphopantothenate [Falk 1993]
Metals and ions in Spinacia oleracea: Mg2+ (requirement, active substrate: MgATP-complex) [Falk 1993]
Activators (+) in Spinacia oleracea: Acyl carrier protein (PAK II: inhibition, PAK I: stimulation between 0.015-0.035 mM) [Falk 1993]
Inhibitors (-) in Spinacia oleracea: acetyl-CoA (not) [Falk 1993]; Acyl carrier protein (PAK II: inhibition, PAK I: stimulation between 0.015-0.035 mM) [Falk 1993]; CoA (not) [Falk 1993]; malonyl-CoA (0.075 mM, complete inhibition of PAK I) [Falk 1993]; not inhibitory: 3',5'-ADP; not inhibitory: CoASH, acetyl-CoA [Falk 1993]
KM in Spinacia oleracea: 0.8 mM for pantothenate (isoform 2, 37°C, pH 8.0) [Falk 1993]; 1.3 mM for pantothenate (isoform 1, 37°C, pH 8.0) [Falk 1993]
Specific activity in Spinacia oleracea: 0.152 µmol/min/mg (isoform 1, 37°C, pH 8.0) [Falk 1993]
Localisation in Spinacia oleracea: chloroplast [Falk 1993]
Source tissue in Spinacia oleracea: leaf [Falk 1993]; seedling [Falk 1993]
pH optimum in Spinacia oleracea: 8 (broad) [Falk 1993]
pH range in Spinacia oleracea: 6-9 [Falk 1993]
Storage in Spinacia oleracea: 4°C, t1/2: 3 days [Falk 1993]
Purification in Spinacia oleracea: partial, presumably 2 isoforms [Falk 1993]

Protein in Pseudomonas aeruginosa: coaX (Q9HWC1) [Hong 2006]
Substrates and products in Pseudomonas aeruginosa: ATP + (R)-pantothenate -> ADP + (R)-4'-phosphopantothenate [Hong 2006]
Cofactors in Pseudomonas aeruginosa: ATP [Hong 2006]
Metals and ions in Pseudomonas aeruginosa: K+ (0.06-0.12 mM) [Hong 2006]; Mg2+ (required) [Hong 2006]; NH4+ (induces a 5fold higher activation than either K+ or Rb+) [Hong 2006]; Rb+ [Hong 2006]
Variants in Pseudomonas aeruginosa: D101A (reduced enzymatic activity) [Hong 2006]; D121A (reduced enzymatic activity) [Hong 2006]; H156A (slightly increased enzymatic activity) [Hong 2006]; K13A (reduced enzymatic activity) [Hong 2006]; N9G (strongly reduced enzymatic activity) [Hong 2006]; T157A (reduced enzymatic activity) [Hong 2006]
Subunits in Pseudomonas aeruginosa: dimer (x-ray crystallography) [Hong 2006]
Crystal structure in Pseudomonas aeruginosa: hanging drop vapour diffusion method using 28% (w/v) PEG 2000 mM and 0.1M Bis-Tris (pH 6.5), at 18°C [Hong 2006]
Names used in Pseudomonas aeruginosa: CoaA [Hong 2006]; type III pantothenate kinase [Hong 2006]

Protein in Picrophilus torridus: Q6L2I5 [Takagi 2010]
Substrates and products in Picrophilus torridus: pantothenate + ATP -> phosphopantothenate + ADP (relative activity with GTP: 81%, CTP: 68%, and UTP: 91.8%) [Takagi 2010]
Metals and ions in Picrophilus torridus: Mg2+ (activity with 1 mM (plus 2.5 mM ATP): 252 nmol/min/mg) [Takagi 2010]; Mn2+ (addition (1 mM) instead of Mg2+ accelerates activity 1.75fold) [Takagi 2010]
KM in Picrophilus torridus: 0.099 mM for ATP [Takagi 2010]; 0.621 mM for pantothenate [Takagi 2010]
kcat in Picrophilus torridus: 0.718 s-1 for ATP [Takagi 2010]; 0.818 s-1 for pantothenate [Takagi 2010]
Specific activity in Picrophilus torridus: 0.36 µmol/min/mg (purified recombinant protein) [Takagi 2010]
Subunits in Picrophilus torridus: x * 33000 Da, SDS-PAGE [Takagi 2010]
Molecular weight in Picrophilus torridus: 33000 Da (x * 33000 Da, SDS-PAGE) [Takagi 2010]
pH optimum in Picrophilus torridus: 5 [Takagi 2010]
pH range in Picrophilus torridus: 4.5-6 (more than 70% of the maximum activity) [Takagi 2010]
Temperature optimum in Picrophilus torridus: 55 °C [Takagi 2010]
Temperature range in Picrophilus torridus: 50-70 °C (more than 80% of the maximum activity) [Takagi 2010]
Cloning in Picrophilus torridus: expressed in Escherichia coli [Takagi 2010]
Names used in Picrophilus torridus: pantothenate kinase [Takagi 2010]

Protein in Drosophila melanogaster: 3 isoforms [Afshar 2001]; studied in [Wu 2009, Gutierrez 2010]
Function in Drosophila melanogaster: mitochondria-targeted human pantothenate kinase-2 is involved in pantothenate kinase-associated neurodegeneration [Wu 2009]; malfunction (flies carrying a fumble loss-of-function allele have a 3fold increase in total zinc levels per dry weight when compared to control strains, but no change in total iron, copper or manganese levels) [Gutierrez 2010]
Localisation in Drosophila melanogaster: cytosol [Afshar 2001]; mitochondrion (one of the splicing isoforms localizes to mitochondria) [Wu 2009]
Source tissue in Drosophila melanogaster: larva [Gutierrez 2010]
Subunits in Drosophila melanogaster: x * 53000, SDS-PAGE, x * 56700, deduced from gene sequence [Afshar 2001]
Molecular weight in Drosophila melanogaster: 53000 Da (x * 53000, SDS-PAGE, x * 56700, deduced from gene sequence) [Afshar 2001]; 56700 Da (x * 53000, SDS-PAGE, x * 56700, deduced from gene sequence) [Afshar 2001]
Names used in Drosophila melanogaster: pantothenate kinase (5 splicing isoforms) [Wu 2009]; fumble [Gutierrez 2010]

Protein in Mycobacterium tuberculosis H37Rv: studied in [Das 2005]; coaA (P9WPA7) [Das 2006, Kumar 2007, Chetnani 2009, Chetnani 2011]; coaX (P9WPA1) [Paul 2017]
Natural substrates and products in Mycobacterium tuberculosis H37Rv: ATP + (R)-pantothenate -> ADP + (R)-4'-phosphopantothenate (first step in coenzyme A biosynthesis) [Das 2005]; ATP + (R)-pantothenate -> ADP + (R)-4'-phosphopantothenate [Paul 2017]; GTP + (R)-pantothenate -> GDP + (R)-4'-phosphopantothenate [Paul 2017]
Substrates and products in Mycobacterium tuberculosis H37Rv: ATP + (R)-pantothenate -> ADP + (R)-4'-phosphopantothenate (i.e. vitamin B5) [Das 2005]; ATP + (R)-pantothenate -> ADP + (R)-4'-phosphopantothenate [Das 2006]; ATP + pantothenate -> ADP + 4'-phosphopantothenate [Kumar 2007]; ATP + pantothenol -> ADP + 4'-phosphopantothenol [Kumar 2007]; pantothenate + ATP -> phosphopantothenate + ADP [Chetnani 2009]; ATP + N-nonylpantothenamide -> ADP + N-nonylpantothenamide 4-phosphate [Chetnani 2011]

Protein in Streptomyces peucetius: panK (D2K764) [Mandakh 2010]
Substrates and products in Streptomyces peucetius: ATP + (R)-pantothenate => ADP + (R)-4'-phosphopantothenate [Mandakh 2010]
Subunits in Streptomyces peucetius: x * 36800, SDS-PAGE [Mandakh 2010]; x * 52000, recombinant enzyme, SDS-PAGE [Mandakh 2010]
Molecular weight in Streptomyces peucetius: 36800 Da (x * 36800, SDS-PAGE) [Mandakh 2010]; 52000 Da (x * 52000, recombinant enzyme, SDS-PAGE) [Mandakh 2010]
pH optimum in Streptomyces peucetius: 7.5 [Mandakh 2010]
Temperature range in Streptomyces peucetius: 15 °C (the enzyme has no activity at temperatures below 15°C) [Mandakh 2010]
Cloning in Streptomyces peucetius: expressed in Escherichia coli BL21(DE3) cells [Mandakh 2010]
Purification in Streptomyces peucetius: immobilized Co2+-affinity chromatography [Mandakh 2010]
Names used in Streptomyces peucetius: PanK [Mandakh 2010]

Protein in Thermococcus kodakarensis: TK2141 (Q5JHF1) [Ishibashi 2012]
Natural substrates and products in Thermococcus kodakarensis: ATP + (R)-4-phosphopantoate + beta-alanine -> AMP + diphosphate + (R)-4'-phosphopantothenate (the enzyme is involved in coenzyme A biosynthesis in the archaea) [Ishibashi 2012]
Inhibitors (-) in Thermococcus kodakarensis: 4-phosphopantoate (substrate inhibition) [Ishibashi 2012]; ATP (substrate inhibition) [Ishibashi 2012]; feedback inhibition by CoA/acetyl-CoA and product inhibition by 4'-phosphopantothenate are not observed [Ishibashi 2012]
pH optimum in Thermococcus kodakarensis: 8 (assay at) [Ishibashi 2012]
Temperature optimum in Thermococcus kodakarensis: 75 °C (assay at) [Ishibashi 2012]
Cloning in Thermococcus kodakarensis: the TK2141 gene encoding PoK, with a His6-Tag on its N-terminus, is overexpressed in Thermococcus kodakarensis [Ishibashi 2012]
Names used in Thermococcus kodakarensis: 4-phosphopantoate (non-competitive) [Ishibashi 2012]; PoK [Ishibashi 2012]; TK2141 [Ishibashi 2012]

Protein in Arabidopsis thaliana: ecotype Colombia-0 [Tilton 2006]
Substrates and products in Arabidopsis thaliana: ATP + (R)-pantothenate -> ADP + (R)-4'-phosphopantothenate [Tilton 2006]
Cofactors in Arabidopsis thaliana: ATP [Tilton 2006]
Source tissue in Arabidopsis thaliana: flower [Tilton 2006]; leaf [Tilton 2006]; root [Tilton 2006]; stem [Tilton 2006]
Molecular weight in Arabidopsis thaliana: 99600 Da (calculated from amino acid sequence) [Tilton 2006]
Names used in Arabidopsis thaliana: PanK2 [Tilton 2006]

Protein in Brassica napus: studied in [Falk 1993]
Natural substrates and products in Brassica napus: ATP + D-pantothenate -> ADP + D-4'-phosphopantothenate [Falk 1993]
Metals and ions in Brassica napus: Mg2+ (requirement, active substrate: MgATP-complex) [Falk 1993]
Inhibitors (-) in Brassica napus: acetyl-CoA (not) [Falk 1993]; Acyl carrier protein [Falk 1993]; CoA (not) [Falk 1993]; malonyl-CoA [Falk 1993]
Source tissue in Brassica napus: seedling [Falk 1993]

Protein in Staphylococcus aureus RN4220: gene coaA [Leonardi 2005]; A0A167Z3Z6 [Hughes 2016]
Natural substrates and products in Staphylococcus aureus RN4220: ATP + (R)-pantothenate -> ADP + (R)-4'-phosphopantothenate (first step in coenzyme A biosynthesis) [Leonardi 2005]; ATP + N-heptylpantothenamide -> ADP + N-heptylpantothenamide 4-phosphate (substrate is converted to the inactive butyldethia-CoA analogue in the further downstream pathway leading to grwoth inhibition of the organism, overview) [Leonardi 2005]; ATP + (R)-pantothenate -> ADP + (R)-4'-phosphopantothenate [Hughes 2016]
Substrates and products in Staphylococcus aureus RN4220: ATP + (R)-pantothenate -> ADP + (R)-4'-phosphopantothenate [Leonardi 2005]; ATP + N-heptylpantothenamide -> ADP + N-heptylpantothenamide 4-phosphate [Leonardi 2005]; ATP + N-pentylpantothenamide -> ADP + N-pentylpantothenamide 4-phosphate [Leonardi 2005]

Protein in Klebsiella pneumoniae: coaA (B5XYG3) [Li 2013, Hughes 2014]
Natural substrates and products in Klebsiella pneumoniae: ATP + (R)-pantothenate -> ADP + (R)-4'-phosphopantothenate [Li 2013, Hughes 2014]
Crystal structure in Klebsiella pneumoniae: in complex with N-pyridin-3-ylmethylpantothenamide, sitting drop vapor diffusion method, using 20% (w/v) PEG3350 and 0.2 M tri-lithium citrate [Li 2013]; in complex with N-[2-(1,3-benzodioxol-5-yl)ethyl] pantothenamide, hanging drop vapor diffusion method, using 2 M sodium formate and 0.1 M Tris-HCl pH 8.5 [Hughes 2014]
Cloning in Klebsiella pneumoniae: expressed in Escherichia coli BL21(DE3) cells [Li 2013, Hughes 2014]
Purification in Klebsiella pneumoniae: Ni-NTA resin column chromatography and Superdex 75 gel filtration [Li 2013]; Ni-NTA resin column chromatography and Superdex 200 gel filtration [Hughes 2014]
Names used in Klebsiella pneumoniae: PanK [Li 2013, Hughes 2014]

Protein in Enterococcus faecalis: coaA (Q839J7) [Yao 2009]
Substrates and products in Enterococcus faecalis: pantothenate + ATP -> phosphopantothenate + ADP [Yao 2009]
Application in Enterococcus faecalis: synthesis (synthesis of (carboxyl-18O)phosphopantothenate) [Yao 2009]
Names used in Enterococcus faecalis: PanK [Yao 2009]; pantothenate kinase [Yao 2009]

Protein in Lactiplantibacillus plantarum / Morganella morganii: studied in [Brown 1959]
Natural substrates and products in Lactiplantibacillus plantarum / Morganella morganii: ATP + D-pantothenate -> ADP + D-4'-phosphopantothenate [Brown 1959]
Metals and ions in Lactiplantibacillus plantarum / Morganella morganii: Mg2+ [Brown 1959]
Localisation in Lactiplantibacillus plantarum / Morganella morganii: cytosol [Brown 1959]

Protein in Micrococcus luteus: studied in [Nishimura 1983]
Substrates and products in Micrococcus luteus: ATP + D-pantothenate -> ADP + D-4'-phosphopantothenate [Nishimura 1983]
Metals and ions in Micrococcus luteus: Mg2+ [Nishimura 1983]
Localisation in Micrococcus luteus: cytosol [Nishimura 1983]

Protein in Rattus norvegicus Sprague-Dawley: Sprague-Dawley [Fisher 1985a, Fisher 1985b]
Natural substrates and products in Rattus norvegicus Sprague-Dawley: ATP + D-pantothenate -> ADP + D-4'-phosphopantothenate [Fisher 1985a]
Substrates and products in Rattus norvegicus Sprague-Dawley: ATP + (R)-pantothenate -> ADP + (R)-4'-phosphopantothenate [Fisher 1985a]; ATP + D-pantothenate -> ADP + D-4'-phosphopantothenate [Fisher 1985b]

Protein in Pseudomonas putida: V5XWU6 [Satoh 2020]
Natural substrates and products in Pseudomonas putida: ATP + (R)-pantothenate -> ADP + (R)-4'-phosphopantothenate [Satoh 2020]
Variants in Pseudomonas putida: expression of acetyl-CoA carboxylase (acc) obtained from Corynebacterium glutamicum in Escherichia coli, it causes accumulation of 2.2fold more fatty acids in Escherichia coli that in the wild-type. The addition of gene coaX encoding patothenate kinase from Pseudomonas putida or fatty acid synthase (fasA) from Corynebacterium glutamicum results in a 3.1 and 3.6fold increased fatty acid synthesis in Escherichia coli cells, which express acc and coaA, or acc and fasA, respectively. The transformants, simultaneously possessing all three genes, produce 5.6fold more fatty acids. The strain possessing acc, coaA, and fasA stores 691 mg/l of fatty acids, primarily as phospholipids, inside the inner membrane after 72-h cultivation. In addition, 19% of the total CoA pool is occupied by malonyl-CoA [Satoh 2020]
Cloning in Pseudomonas putida: gene coaX, functional recombinant expression in Escherichia coli [Satoh 2020]

Protein in Gorilla beringei: studied in [Marquez 2008]
Source tissue in Gorilla beringei: brain (of a 40 years old gorilla, suffering during the last 2 years of life from progressive tetraparesis, nystagmus, and dyskinesia of the arms, hands and neck, with accompanying abnormal behavior. Sequencing of the PANK2 gene fails to detect any mutation) [Marquez 2008]
Names used in Gorilla beringei: PanK2 [Marquez 2008]

Protein in Mycobacterium tuberculosis ATCC 25618: coaX (P9WPA1) [Paul 2017]
Natural substrates and products in Mycobacterium tuberculosis ATCC 25618: ATP + (R)-pantothenate -> ADP + (R)-4'-phosphopantothenate [Paul 2017]; GTP + (R)-pantothenate -> GDP + (R)-4'-phosphopantothenate [Paul 2017]

Protein in Drosophila sp. (in: flies): studied in [Bosveld 2008]
Names used in Drosophila sp. (in: flies): PanK the Drosophila genome encodes a single copy of PANK [Bosveld 2008]

Protein in Orchesella cincta: studied in [Ellers 2008]
Natural substrates and products in Orchesella cincta: pantothenate kinase is upregulated in the warming treatment [Ellers 2008]

Protein in Streptomyces peucetius ATCC 27952: panK (D2K764) [Mandakh 2010]
Substrates and products in Streptomyces peucetius ATCC 27952: ATP + (R)-pantothenate => ADP + (R)-4'-phosphopantothenate [Mandakh 2010]

Protein in Mycobacterium tuberculosis H37Rv (ATCC 27294): studied in [Awasthy 2010]
Substrates and products in Mycobacterium tuberculosis H37Rv (ATCC 27294): ATP + (R)-pantothenate -> ADP + (R)-4'-phosphopantothenate [Awasthy 2010]

Protein in Klebsiella pneumoniae 342: coaA (B5XYG3) [Li 2013, Hughes 2014]
Natural substrates and products in Klebsiella pneumoniae 342: ATP + (R)-pantothenate -> ADP + (R)-4'-phosphopantothenate [Li 2013, Hughes 2014]

Protein in Staphylococcus aureus MSSA476: coaW (Q6G7I0) [Hughes 2014]
Natural substrates and products in Staphylococcus aureus MSSA476: ATP + (R)-pantothenate -> ADP + (R)-4'-phosphopantothenate [Hughes 2014]

Protein in Saccharomyces cerevisiae ATCC 204508: CAB1 (Q04430) [Liu 2017, Chiu 2019]
Natural substrates and products in Saccharomyces cerevisiae ATCC 204508: ATP + (R)-pantothenate -> ADP + (R)-4'-phosphopantothenate [Liu 2017, Chiu 2019]

Protein in Saccharomyces cerevisiae BY4742: CAB1 (Q04430) [Liu 2017]
Natural substrates and products in Saccharomyces cerevisiae BY4742: ATP + (R)-pantothenate -> ADP + (R)-4'-phosphopantothenate [Liu 2017]

Protein in no activity in Lactobacillus helveticus / no activity in Neurospora crassa: studied in [Brown 1959]

References:
[Brown 1959] Brown, G.M. The metabolism of pantothenic acid (1959), J. Biol. Chem., 234, 370-378.
[Nishimura 1983] Nishimura, N.; Kakimoto, T.; Chibata, I. Mechanism of coenzyme A biosynthesis by Sarcina lutea (1983), J. Ferment. Technol., 61, 95-99.
[Falk 1993] Falk, K.L.; Guerra, D.J. Coenzyme A biosynthesis in plants: partial purification and characterization of pantothenate kinase from spinach (1993), Arch. Biochem. Biophys., 301, 424-430.
[Fisher 1985a] Fisher, M.N.; Robishaw, J.D.; Neely, J.R. The properties and regulation of pantothenate kinase from rat heart (1985), J. Biol. Chem., 260, 15745-15751.
[Fisher 1985b] Fisher, M.N.; Neely, J.R. Regulation of pantothenate kinase from various tissues of the rat (1985), FEBS Lett., 190, 293-296.
[Afshar 2001] Afshar, K.; Gonczy, P.; DiNardo, S.; Wasserman, S.A. Fumble encodes a pantothenate kinase homolog required for proper mitosis and meiosis in Drosophila melanogaster (2001), Genetics, 157, 1267-1276.
[Das 2005] Das, S.; Kumar, P.; Bhor, V.; Surolia, A.; Vijayan, M. Expression, purification, crystallization and preliminary X-ray crystallographic analysis of pantothenate kinase from Mycobacterium tuberculosis (2005), Acta Crystallogr. Sect. F, F61, 65-67.
[Leonardi 2005] Leonardi, R.; Chohnan, S.; Zhang, Y.M.; Virga, K.G.; Lee, R.E.; Rock, C.O.; Jackowski, S. A pantothenate kinase from Staphylococcus aureus refractory to feedback regulation by coenzyme A (2005), J. Biol. Chem., 280, 3314-3322.
[Das 2006] Das, S.; Kumar, P.; Bhor, V.; Surolia, A.; Vijayan, M. Invariance and variability in bacterial PanK: a study based on the crystal structure of Mycobacterium tuberculosis PanK (2006), Acta Crystallogr. Sect. D, 62, 628-638.
[Tilton 2006] Tilton, G.B.; Wedemeyer, W.J.; Browse, J.; Ohlrogge, J. Plant coenzyme A biosynthesis: characterization of two pantothenate kinases from Arabidopsis (2006), Plant Mol. Biol., 61, 629-642.
[Hong 2006] Hong, B.S.; Yun, M.K.; Zhang, Y.M.; Chohnan, S.; Rock, C.O.; White, S.W.; Jackowski, S.; Park, H.W.; Leonardi, R. Prokaryotic type II and type III pantothenate kinases: The same monomer fold creates dimers with distinct catalytic properties (2006), Structure, 14, 1251-1261.
[Kumar 2007] Kumar, P.; Chhibber, M.; Surolia, A. How pantothenol intervenes in coenzyme-A biosynthesis of Mycobacterium tuberculosis (2007), Biochem. Biophys. Res. Commun., 361, 903-909.
[Bosveld 2008] Bosveld, F.; Rana, A.; van der Wouden, P.E.; Lemstra, W.; Ritsema, M.; Kampinga, H.H.; Sibon, O.C. De novo CoA biosynthesis is required to maintain DNA integrity during development of the Drosophila nervous system (2008), Hum. Mol. Genet., 17, 2058-2069.
[Ellers 2008] Ellers, J.; Marien, J.; Driessen, G.; van Straalen, N.M. Temperature-induced gene expression associated with different thermal reaction norms for growth rate (2008), J. Exp. Zool. B Mol. Dev. Evol., 310, 137-147.
[Marquez 2008] Marquez, M.; Serafin, A.; Fernandez-Bellon, H.; Serrat, S.; Ferrer-Admetlla, A.; Bertranpetit, J.; Ferrer, I.; Pumarola, M. Neuropathologic findings in an aged albino gorilla (2008), Vet. Pathol., 45, 531-537.
[Chetnani 2009] Chetnani, B.; Das, S.; Kumar, P.; Surolia, A.; Vijayan, M. Mycobacterium tuberculosis pantothenate kinase: possible changes in location of ligands during enzyme action (2009), Acta Crystallogr. Sect. D, 65, 312-325.
[Yao 2009] Yao, J.; Patrone, J.D.; Dotson, G.D. Characterization and kinetics of phosphopantothenoylcysteine synthetase from Enterococcus faecalis (2009), Biochemistry, 48, 2799-2806.
[Olzhausen 2009] Olzhausen, J.; Schuebbe, S.; Schueller, H.J. Genetic analysis of coenzyme A biosynthesis in the yeast Saccharomyces cerevisiae: identification of a conditional mutation in the pantothenate kinase gene CAB1 (2009), Curr. Genet., 55, 163-173.
[Wu 2009] Wu, Z.; Li, C.; Lv, S.; Zhou, B. Pantothenate kinase-associated neurodegeneration: insights from a Drosophila model (2009), Hum. Mol. Genet., 18, 3659-3672.
[Takagi 2010] Takagi, M.; Tamaki, H.; Miyamoto, Y.; Leonardi, R.; Hanada, S.; Jackowski, S.; Chohnan, S. Pantothenate kinase from the thermoacidophilic archaeon Picrophilus torridus (2010), J. Bacteriol., 192, 233-241.
[Chetnani 2011] Chetnani, B.; Kumar, P.; Abhinav, K.V.; Chhibber, M.; Surolia, A.; Vijayan, M. Location and conformation of pantothenate and its derivatives in Mycobacterium tuberculosis pantothenate kinase: insights into enzyme action (2011), Acta Crystallogr. Sect. D, 67, 774-783.
[Gutierrez 2010] Gutierrez, L.; Sabaratnam, N.; Aktar, R.; Bettedi, L.; Mandilaras, K.; Missirlis, F. Zinc accumulation in heterozygous mutants of fumble, the pantothenate kinase homologue of Drosophila (2010), FEBS Lett., 584, 2942-2946.
[Mandakh 2010] Mandakh, A.; Niraula, N.P.; Kim, E.P.; Sohng, J.K. Identification and characterization of a pantothenate kinase (PanK-sp) from Streptomyces peucetius ATCC 27952 (2010), J. Microbiol. Biotechnol., 20, 1689-1695.
[Awasthy 2010] Awasthy, D.; Ambady, A.; Bhat, J.; Sheikh, G.; Ravishankar, S.; Subbulakshmi, V.; Mukherjee, K.; Sambandamurthy, V.; Sharma, U. Essentiality and functional analysis of type I and type III pantothenate kinases of Mycobacterium tuberculosis (2010), Microbiology, 156, 2691-2701.
[Ishibashi 2012] Ishibashi, T.; Tomita, H.; Yokooji, Y.; Morikita, T.; Watanabe, B.; Hiratake, J.; Kishimoto, A.; Kita, A.; Miki, K.; Imanaka, T.; Atomi, H. A detailed biochemical characterization of phosphopantothenate synthetase, a novel enzyme involved in coenzyme A biosynthesis in the Archaea (2012), Extremophiles, 16, 819-828.
[Li 2013] Li, B.; Tempel, W.; Smil, D.; Bolshan, Y.; Schapira, M.; Park, H.W. Crystal structures of Klebsiella pneumoniae pantothenate kinase in complex with N-substituted pantothenamides (2013), Proteins, 81, 1466-1472.
[Hughes 2014] Hughes, S.J.; Antoshchenko, T.; Kim, K.P.; Smil, D.; Park, H.W. Structural characterization of a new N-substituted pantothenamide bound to pantothenate kinases from Klebsiella pneumoniae and Staphylococcus aureus (2014), Proteins, 82, 1542-1548.
[Hughes 2016] Hughes, S.J.; Barnard, L.; Mottaghi, K.; Tempel, W.; Antoshchenko, T.; Hong, B.S.; Allali-Hassani, A.; Smil, D.; Vedadi, M.; Strauss, E.; Park, H.W. Discovery of potent pantothenamide inhibitors of Staphylococcus aureus pantothenate kinase through a minimal SAR study inhibition is due to trapping of the product (2016), ACS Infect. Dis., 2, 627-641 .
[Paul 2017] Paul, A.; Kumar, P.; Surolia, A.; Vijayan, M. Biochemical and structural studies of mutants indicate concerted movement of the dimer interface and ligand-binding region of Mycobacterium tuberculosis pantothenate kinase (2017), Acta Crystallogr. Sect. F, 73, 635-643 .
[Liu 2017] Liu, W.; Zhang, B.; Jiang, R. Improving acetyl-CoA biosynthesis in Saccharomyces cerevisiae via the overexpression of pantothenate kinase and PDH bypass (2017), Biotechnol. Biofuels, 10, 41 .
[Satoh 2020] Satoh, S.; Ozaki, M.; Matsumoto, S.; Nabatame, T.; Kaku, M.; Shudo, T.; Asayama, M.; Chohnan, S. Enhancement of fatty acid biosynthesis by exogenous acetyl-CoA carboxylase and pantothenate kinase in Escherichia coli (2020), Biotechnol. Lett., 42, 2595-2605 .
[Chiu 2019] Chiu, J.E.; Thekkiniath, J.; Mehta, S.; Mueller, C.; Bracher, F.; Ben Mamoun, C. The yeast pantothenate kinase Cab1 is a master regulator of sterol metabolism and of susceptibility to ergosterol biosynthesis inhibitors (2019), J. Biol. Chem., 294, 14757-14767 .